Organism: Homo sapiens

Complexes listed under this subunit:
- [this subunit] x2 [PDB; PDB:6eb5, PDB:5uly, PDB:5t4n, PDB:6e8f, PDB:5t4m]

Subunit: PCDH15